chlorophyll cycle

Organism: Arabidopsis thaliana
Source: AraCyc PMN 17

Identifier: PWY-5068
Pathway class: Chlorophyll a Biosynthesis
Linked pathways: phytyl pyrophosphate -> phytyl pyrophosphate biosynthesis; chlorophyllide a -> 3,8-divinyl-chlorophyllide a biosynthesis (from uroporphyrinogen-III) I (aerobic, light-dependent)
References: PMID 8576141, 12223596, 16228557, 9770552, 9857045

Summary:
Supporting evidence for this pathway in Arabidopsis thaliana col: This pathway is on the list of Accept-If-Predicted Pathways (AIPP) generated for the COMET project, which includes pathways that are present widely throughout the plant kingdom. The AIPP list contains pathways that are automatically accepted if they are predicted for any plant species database. However, AIPP pathways are not automatically imported into databases if they are not predicted by the Pathologic program. Summary from MetaCyc: chlorophyll a (Chla) and chlorophyll b (Chlb) are light harvesting pigments that function to capture photons and transfer them to the reaction centers. Chla and Chlb share the same structure except for the side chain at C-7 which is a methyl group in Chla and a formyl group in Chlb. Whereas the biosynthesis of Chla has been widely reported (see chlorophyll a biosynthesis (from chlorophyllide a₂) I and chlorophyll a biosynthesis (from chlorophyllide a₂) II), that of Chlb has been more elusive. Although it has long been known that chlorophyll a appears before chlorophyll b when chlorophyll synthesis begins, little was known of the formation of the formyl group of Chlb. The discovery of the chlorophyllide a oxygenase (CAO) showed that this enzyme was sufficient for the transition of a- to b-type chlorophyll pigments. The enzyme was originally discovered in Chlamydomonas, where mutants lacking in chlorophyll b biosynthesis were generated, and the gene responsible for the phenotype was isolated [PMID 9770552]. Subsequent work showed that the homologous CAO gene from Arabidopsis thaliana is required for chlorophyll b synthesis in that organism [PMID 10758481, 10468639]. The reduction of Chlb back to Chla (and its hydrolysis to chlorophyllide a) is not as well characterized, although strongly supported by observations. The process has been demonstrated in vitro in etioplasts and etioplast membranes preparations from several organisms [PMID 8215395, 8071325, 8576141, 8954166, 9857045]. The compound 71-hydroxychlorophyll a was identified as an intermediate in the reduction reaction and it was found that the reduction of chlorophyll b to 71-hydroxychlorophyll a proceeded with NADPH as reductant while the next step, reduction of 71-hydroxychlorophyll a to chlorophyll a, required reduced ferredoxin [PMID 9857045]. This fact indicated that two enzymes, chlorophyll(ide) b reductase and hydroxy-chlorophyll(ide) a reductase, contribute to the overall reaction [PMID 16228557]. These combined findings suggest the existence of a cyclic pathway for the interconversion of the two types of chlorophyll molecules, as a response to changing light conditions [PMID 8576141, 16228557].

Reactions in order:
1. chlorophyllide b + phytyl pyrophosphate + 2 H+ => chlorophyll b + pyrophosphate (EC 2.5.1.62; RXN-7674)
   enzyme: chlorophyll synthetase, encoded by G4 (AT3G51820); evidence: PMID 8552034. Note: The Arabidopsis gene G4 was isolated from etiolated seedlings [PMID 8552034], and shown to encode for an enzyme with chlorophyll synthetase activity when heterologously expressed in E. coli. The enzyme catalyzes the esterification of both chlorophyllides a and b with identical efficiency. However their esterification was shown to occur faster in the presence of geranylgeranyl pyrophosphate (GGPP) than phytyl pyrophosphate (PhyPP). The following values were assessed for the initial esterification: 8.5 pmol.min^-1.mg^-1 protein for ChlaGG and ChlbGG, and only 3.0 and 4.0 pmol.min^-1.mg^-1 protein for ChlaPhy and ChlbPhy, respectively. The esterification continued with both GGPP and PhyPP until about 90% of the substrates were esterified (20-40 min for GGPP and 40-60 min for PhyPP). The reactions stopped after about 60 min, at which time no significant difference in the yield of products esterified with PP and Phy was detectable.
   follows step 7
2. chlorophyll b + NAD(P)H => 71-hydroxychlorophyll a + NAD(P)+ (EC 1.1.1.294; RXN-7678)
   enzyme: chlorophyll b reductase, encoded by AT5G04900; evidence: PMID 18778405, 19403948. Note: The NOL enzyme was predicted to act as a chlorophyll b reductase based on it similarity to an experimentally characterized chlorophyll b reductase from rice [PMID 18778405]. Enzyme assays performed in vitro with purified recombinant NOL confirm the ability of this enzyme to convert chlorophyll b into 7-hydroxy-chlorophyll a [PMID 19403948]. Consistent with this finding, nol mutants retain slightly higher levels of chlorophyll b than wild-type plants during dark-induced senescence. Mutations in a related gene, NYC1, (AT4G13250), which cause a stronger defect in chlorophyll b degradation, also appear to stabilize LHCII (light harvesting complex II). Notably, Lhcb proteins persist at higher levels in dark-treated nyc1 mutants than in wild-type plants. Although this phenotype was not observed in nol single mutants, nol/nyc1 double mutants also have higher levels of Lhcb proteins than wild type plants subjected to dark tratement. These observations suggest that NYC1 and the NOL chlorophyll b reductase may work together to promote the breakdown and removal of chlorophyll b from LHCII to facilitate its degradation [PMID 19403948]. Two additional pieces of evidence support this hypothesis. First, the rice homologs of these Arabidopsis enzymes have been shown to interact in vitro [PMID 18778405]. Second, NOL is capable of acting on chlorophyll b that is bound to LHCII trimers (before they are degraded)[PMID 19403948]. NOL acts quite well on chlorophyll b in vitro, but it can also reduce the formyl group on a number of related compounds, namely chlorophyllide b, pheophytin b, and pheophorbide b under these conditions [PMID 19403948].
   enzyme: chlorophyll b reductase, encoded by AT4G13250; evidence: PMID 19403948. Note: The NYC1 enzyme is believed to act as a chlorophyll b reductase based on it similarity to two chlorophyll b reductases in rice [PMID 17416733, 18778405] and based on its mutant phenotype [PMID 19403948]. nyc1 mutants retain higher levels of chlorophyll b than wild-type plants during dark-induced senescence. This failure to degrade chlorophyll b appears to stabilize LHCII (light harvesting complex II), as well, and Lhcb proteins persist at higher levels in dark-treated nyc1 mutants than in wild-type plants. NYC1 and the NOL chlorophyll b reductase may work together to promote the breakdown and removal of chlorophyll b from LHCII to facilitate its degradation [PMID 19403948]. Although the enzymatic activity of NYC1 was not tested in vitro, the related enzyme NOL (AT5G04900) can act on a number of related compounds, namely chlorophyllide b, pheophytin b, and pheophorbide b under these conditions [PMID 19403948]. Based on its function, this enzyme is expected to localize to the chloroplast.
3. 71-hydroxychlorophyll a + 2 reduced ferredoxin [iron-sulfur] cluster + 2 H+ => chlorophyll a + 2 oxidized ferredoxin [iron-sulfur] cluster + H2O (EC 1.17.7.2; RXN-7679)
   enzyme: 71-hydroxychlorophyll a reductase, encoded by HCAR (AT1G04620); located in chloroplast; evidence: PMID 21934147. Note: HCAR is a 7¹-hydroxychlorophyll a reductase based both on the elevated levels of71-hydroxychlorophyll a that can be detected in hcar mutants and on enzyme assays performed using recombinant protein expressed in E.coli [PMID 21934147]. HCAR localizes to the chloroplast and a truncated version of the protein lacking the putative transit sequence was used for the enzyme assays [PMID 21934147]. HCAR appears to associate with FAD and with an iron-sulfur cluster of undetermined stoichiometry to date. The difficult reductive elimination of a hydroxyl group reaction that is catalyzed by this enzyme appears to require the use of ferredoxin as a reducing agent [PMID 21934147].
4. chlorophyll a + pyrophosphate <=> chlorophyllide a + phytyl pyrophosphate + H+ (EC 2.5.1.62; RXN1F-66)
   enzyme: chlorophyll synthetase, encoded by G4 (AT3G51820); evidence: PMID 8552034. Note: The Arabidopsis gene G4 was isolated from etiolated seedlings [PMID 8552034], and shown to encode for an enzyme with chlorophyll synthetase activity when heterologously expressed in E. coli. The enzyme catalyzes the esterification of both chlorophyllides a and b with identical efficiency. However their esterification was shown to occur faster in the presence of geranylgeranyl pyrophosphate (GGPP) than phytyl pyrophosphate (PhyPP). The following values were assessed for the initial esterification: 8.5 pmol.min^-1.mg^-1 protein for ChlaGG and ChlbGG, and only 3.0 and 4.0 pmol.min^-1.mg^-1 protein for ChlaPhy and ChlbPhy, respectively. The esterification continued with both GGPP and PhyPP until about 90% of the substrates were esterified (20-40 min for GGPP and 40-60 min for PhyPP). The reactions stopped after about 60 min, at which time no significant difference in the yield of products esterified with PP and Phy was detectable.
5. chlorophyllide a + dioxygen + NADPH + H+ => 71-hydroxychlorophyllide a + H2O + NADP+ (EC 1.13.12.14; RXN-7676)
   enzyme: chlorophyllide a oxygenase, encoded by CAO (AT1G44446); evidence: PMID 16537436, 10468639, 10758481, 16113212. Note: The Arabidopsis thaliana enzyme, encoded by the AtCAO gene, was shown through the study of Arabidopsis mutants to be involved in the biosynthesis of chlorophyll b [PMID 10468639]. Although the protein was initially thought to be a chlorophyll a oxygenase, it was recently shown to catalyze the hydrozylation of chlorophyllide a rather than that of chlorophyll a and has therefore been termed chlorophyllide a oxygenase (CAO) [PMID 16113212]. This enzyme catalyzes an unusual two-step monooxygenase conversion of chlorophyllide a to chlorophyllide b via 7-OH-chlorophyllide a [PMID 16113212]. Small amounts of this compound were detected when the recombinant CAO was expressed in E. coli. No trace of b-compounds were found when chlorophyll a and protochlorophyllide a were used as substrates with the recombinant enzyme. Study of the AtCAO mutants shown that Rieske-, as well as the mononuclear non-heme Fe-binding sites are important for proper gene function [PMID 10468639]. Partial deletion of AtCAO results in the complete absence of chlorophyll b.
6. 71-hydroxychlorophyllide a + dioxygen + NADPH + H+ => 71-dihydroxychlorophyllide a + H2O + NADP+ (EC 1.13.12.14; RXN-7677)
   enzyme: chlorophyllide b reductase, encoded by AT5G04900; evidence: PMID 18778405, 19403948. Note: The NOL enzyme was predicted to act as a chlorophyll b reductase based on it similarity to an experimentally characterized chlorophyll b reductase from rice [PMID 18778405]. Enzyme assays performed in vitro with purified recombinant NOL confirm the ability of this enzyme to convert chlorophyll b into 7-hydroxy-chlorophyll a [PMID 19403948]. Consistent with this finding, nol mutants retain slightly higher levels of chlorophyll b than wild-type plants during dark-induced senescence. Mutations in a related gene, NYC1, (AT4G13250), which cause a stronger defect in chlorophyll b degradation, also appear to stabilize LHCII (light harvesting complex II). Notably, Lhcb proteins persist at higher levels in dark-treated nyc1 mutants than in wild-type plants. Although this phenotype was not observed in nol single mutants, nol/nyc1 double mutants also have higher levels of Lhcb proteins than wild type plants subjected to dark tratement. These observations suggest that NYC1 and the NOL chlorophyll b reductase may work together to promote the breakdown and removal of chlorophyll b from LHCII to facilitate its degradation [PMID 19403948]. Two additional pieces of evidence support this hypothesis. First, the rice homologs of these Arabidopsis enzymes have been shown to interact in vitro [PMID 18778405]. Second, NOL is capable of acting on chlorophyll b that is bound to LHCII trimers (before they are degraded)[PMID 19403948]. NOL acts quite well on chlorophyll b in vitro, but it can also reduce the formyl group on a number of related compounds, namely chlorophyllide b, pheophytin b, and pheophorbide b under these conditions [PMID 19403948].
   enzyme: chlorophyllide a oxygenase, encoded by CAO (AT1G44446); evidence: PMID 16537436, 10468639, 10758481, 16113212. Note: The Arabidopsis thaliana enzyme, encoded by the AtCAO gene, was shown through the study of Arabidopsis mutants to be involved in the biosynthesis of chlorophyll b [PMID 10468639]. Although the protein was initially thought to be a chlorophyll a oxygenase, it was recently shown to catalyze the hydrozylation of chlorophyllide a rather than that of chlorophyll a and has therefore been termed chlorophyllide a oxygenase (CAO) [PMID 16113212]. This enzyme catalyzes an unusual two-step monooxygenase conversion of chlorophyllide a to chlorophyllide b via 7-OH-chlorophyllide a [PMID 16113212]. Small amounts of this compound were detected when the recombinant CAO was expressed in E. coli. No trace of b-compounds were found when chlorophyll a and protochlorophyllide a were used as substrates with the recombinant enzyme. Study of the AtCAO mutants shown that Rieske-, as well as the mononuclear non-heme Fe-binding sites are important for proper gene function [PMID 10468639]. Partial deletion of AtCAO results in the complete absence of chlorophyll b.
7. 71-dihydroxychlorophyllide a => chlorophyllide b + H2O (RXN-18400; spontaneous)

Genes (6): G4, NOL, NYC1, HCAR, CH1, FdC1
